Zwitterionic glycosphingolipid 3
KEGG glycan G12805
Also called: ZGL3; (GlcN)1 (Man)2 (Cer)1 (Ino-P)1

[Properties]
- Composition: (GlcN)1 (Man)2 (Cer)1 (Ino-P)1

[Cross-references]
- GlyTouCan: G93257ZH
- JCGGDB: JCGG-STR016114

[References]
- Aoki K et al. Structural elucidation of novel phosphocholine-containing glycosylinositol-phosphoceramides in filamentous fungi and their induction of cell death of cultured rice cells. Biochem J 378:461-72 (2004) PMID:14583095
